Cell division control protein 24 (CDC24, YAL041W, UniProt P11433); also called Calcium regulatory protein

Organism: Saccharomyces cerevisiae S288C
General function: small GTPase mediated signal transduction
Specific function: Promotes the exchange of CDC42-bound GDP by GTP. Controls the polarity of calmodulin, and the calcium regulatory process of bud emergence. CDC24 may be involved in the initial selection and organization of the budding site.

Pathways:
Stress-activated signalling pathways: high osmolarity 1469654356 (PW002970); Stress-activated signalling pathways: high osmolarity test 1 (PW002773); Stress-activated signalling pathways: pheromone stress test 1 (PW012843); Stress-activated signalling pathways: starvation test 1 (PW003483)

Gene Ontology:
Function: protein localization to cell cortex; regulation of exit from mitosis; regulation of Rho protein signal transduction; septin ring organization; nucleus; cellular bud neck; cytoplasm; cellular bud tip; incipient cellular bud site; mating projection tip; small GTPase mediated signal transduction; Rho guanyl-nucleotide exchange factor activity; cellular bud site selection